Protoporphyrin-IX biosynthesis in Xanthomonas oryzae pv. oryzae (strain PXO99A)

Class: Porphyrin-containing compound metabolism

Sub-pathway: 5-aminolevulinate from L-glutamyl-tRNA(Glu)
Step 1 of 2: Glutamyl-tRNA reductase, gene hemA (PXO_04547), UniProt B2SQN6, EC 1.2.1.70
  (S)-4-amino-5-oxopentanoate + tRNA(Glu) + NADP(+) = L-glutamyl-tRNA(Glu) + NADPH + H(+) [RHEA:12344]
  Function: Catalyzes the NADPH-dependent reduction of glutamyl-tRNA(Glu) to glutamate 1-semialdehyde (GSA).
  Evidence for the pathway: by sequence model
Step 2 of 2: Glutamate-1-semialdehyde 2,1-aminomutase, gene hemL (PXO_02277), UniProt B2SKS0, EC 5.4.3.8
  (S)-4-amino-5-oxopentanoate = 5-aminolevulinate [RHEA:14265]
  Cofactors: pyridoxal 5'-phosphate
  Location: Cytoplasm
  Evidence for the pathway: by sequence model

Sub-pathway: coproporphyrinogen-III from 5-aminolevulinate
Step 2 of 4: Porphobilinogen deaminase, gene hemC (PXO_04137), UniProt B2SMV3, EC 2.5.1.61
  4 porphobilinogen + H2O = hydroxymethylbilane + 4 NH4(+) [RHEA:13185]
  Cofactors: dipyrromethane
  Evidence for the pathway: by sequence model
Step 4 of 4: Uroporphyrinogen decarboxylase, gene hemE (PXO_02179), UniProt B2SKP7, EC 4.1.1.37
  uroporphyrinogen III + 4 H(+) = coproporphyrinogen III + 4 CO2 [RHEA:19865]
  Location: Cytoplasm
  Function: Catalyzes the decarboxylation of four acetate groups of uroporphyrinogen-III to yield coproporphyrinogen-III.
  Evidence for the pathway: by sequence model

Sub-pathway: protoporphyrinogen-IX from coproporphyrinogen-III (O2 route)
Step 1 of 1: Oxygen-dependent coproporphyrinogen-III oxidase, gene hemF (PXO_03935), UniProt B2SK75, EC 1.3.3.3
  coproporphyrinogen III + O2 + 2 H(+) = protoporphyrinogen IX + 2 CO2 + 2 H2O [RHEA:18257]
  Cofactors: a divalent metal cation
  Location: Cytoplasm
  Evidence for the pathway: by sequence model
